Pathway figure: BAs contribute to host metabolism in various organs through FXR and TGR5
Paper: Targeting the gut microbiota and lipid metabolism: potential mechanisms of natural products for the treatment of non-alcoholic fatty liver disease. Yutian Zhang, et al. Front Pharmacol. 2025;16(NA). PMC12183287, F2
Text mining of the figure suggests these Homo sapiens genes: FGFR4, CYP7A1, FGF19, BAS, UCP1, FASN, PYY, NPC1L1, ABCG5, CCL21, CYP27A1

Caption: BAs contribute to host metabolism in various organs through FXR and TGR5. BAs synthesis in the liver and glucose metabolism are regulated by the intestinal FXR-FGF15/19 signal, and BAs also affect lipid synthesis in the liver through the FXR-SHP signal pathway. In addition, BAs enhance host energy metabolism through TGR5, including driving BAT thermogenesis; promoting the conversion of inactive thyroxine (T4) to active thyroid hormone (T3) in skeletal muscle to increase energy consumption; and promoting the release of GLP-1 and PYY by colon L cells to improve IR and suppress appetite. SCFAs promote BAT thermogenesis by activating PGC-1α and UCP-1 in adipose tissue. Secondly, SCFAs activate AMPK in the liver, on the one hand, SCFAs can downregulate DNL by inhibiting SREBP-1c and thereby reducing the expression of ACC and FASN, and on the other hand, they can promote FAO by activating PPARα and thereby upregulating the expression of CPT1α. In addition, SCFAs can reduce intake by activating GPR41/43 in the intestine to release PYY and GLP-1, and reduce lipid uptake through ABCG5/8 and NPC1L1, thereby increasing lipid excretion in the feces. TMAO enhances the pro-inflammatory polarization of macrophages and the release of inflammatory factors. TMAO inhibits the conversion of TC to BAs through the liver FXR/SHP signaling pathway. The balance of the intestinal microecology and the diversity of GM help to stabilize the intestinal mucosal barrier and immune system. BAs, bile acids; FXR, farnesoid X receptor; TGR5, G proteincoupled bile acid receptor; FGF15/19, fibroblast growth factor 15/19; FGFR4, fibroblast growth factor receptor 4; NTCP, sodium dependent taurocholate co-transporting polypeptide; OSTα/β, organic solute transporter subunit α/β; DIO2, Type II iodothyronine deionidinase; SHP, small heterodimer partner; BAT, brown adipose tissue; GLP-1, glucagon-like peptide-1; PYY, peptide YY; SCFAs, short chain fatty acid; PGC-1α, Peroxisome proliferator-activated receptor-γ coactivator-1α; UCP-1, Uncoupling protein 1; AMPK, AMP-activated protein kinase; SREBP-1c, sterol regulatory element-binding protein-1c; ACC, acetyl-co carboxylase; FASN, fatty acid synthase; PPARα, Peroxisome proliferator-activated receptor α; CPT1α, carnitine palmitoyltransferase-1 α; GPR41/43, G protein-coupled receptors 41/43; ABCG5/8, ATP-binding cassette transporter G5/8; NPC1L1, Niemann-Pick type C1 like1; TMAO, Trimethylamine oxide; TC, cholesterol; GM, gut microbiota
